Organism: Mus musculus (Mouse)

Member: Short/branched chain specific acyl-CoA dehydrogenase, mitochondrial, gene Acadsb, UniProt Q9DBL1, EC 1.3.8.1, 1.3.8.5
  a short-chain 2,3-saturated fatty acyl-CoA + oxidized [electron-transfer flavoprotein] + H(+) => a short-chain (2E)-enoyl-CoA + reduced [electron-transfer flavoprotein] [RHEA:47196]
  2-methylbutanoyl-CoA + oxidized [electron-transfer flavoprotein] + H(+) => (2E)-2-methylbut-2-enoyl-CoA + reduced [electron-transfer flavoprotein] [RHEA:43780]
  (2S)-2-methylbutanoyl-CoA + oxidized [electron-transfer flavoprotein] + H(+) => (2E)-2-methylbut-2-enoyl-CoA + reduced [electron-transfer flavoprotein] [RHEA:48256]
  (2R)-2-methylbutanoyl-CoA + oxidized [electron-transfer flavoprotein] + H(+) => ethylacryloyl-CoA + reduced [electron-transfer flavoprotein] [RHEA:65296]
  2-methylpropanoyl-CoA + oxidized [electron-transfer flavoprotein] + H(+) => 2-methylpropenoyl-CoA + reduced [electron-transfer flavoprotein] [RHEA:44180]
  valproyl-CoA + oxidized [electron-transfer flavoprotein] + H(+) => (2E)-2-propylpent-2-enoyl-CoA + reduced [electron-transfer flavoprotein] [RHEA:65344]
  butanoyl-CoA + oxidized [electron-transfer flavoprotein] + H(+) => (2E)-butenoyl-CoA + reduced [electron-transfer flavoprotein] [RHEA:24004]
  hexanoyl-CoA + oxidized [electron-transfer flavoprotein] + H(+) => (2E)-hexenoyl-CoA + reduced [electron-transfer flavoprotein] [RHEA:43464]
  Cofactors: FAD
  Location: Mitochondrion matrix
  Evidence for the pathway: by similarity
Member: 3-hydroxyacyl-CoA dehydrogenase type-2, gene Hsd17b10, UniProt O08756, EC 1.1.1.35, 1.1.1.62, 1.1.1.239, 1.1.1.178, 1.1.1.53, 1.1.1.159
  a (3S)-3-hydroxyacyl-CoA + NAD(+) <=> a 3-oxoacyl-CoA + NADH + H(+) [RHEA:22432]
  (2S,3S)-3-hydroxy-2-methylbutanoyl-CoA + NAD(+) => 2-methyl-3-oxobutanoyl-CoA + NADH + H(+) [RHEA:13281]
  testosterone + NAD(+) => androst-4-ene-3,17-dione + NADH + H(+) [RHEA:14929]
  17beta-hydroxy-5alpha-androstan-3-one + NADH + H(+) => 5alpha-androstane-3alpha,17beta-diol + NAD(+) [RHEA:42004]
  17beta-estradiol + NAD(+) => estrone + NADH + H(+) [RHEA:24612]
  cholate + NAD(+) => 3alpha,12alpha-dihydroxy-7-oxo-5beta-cholanate + NADH + H(+) [RHEA:19409]
  (3S)-3-hydroxybutanoyl-CoA + NAD(+) <=> acetoacetyl-CoA + NADH + H(+) [RHEA:30799]
  (3S)-hydroxyoctanoyl-CoA + NAD(+) <=> 3-oxooctanoyl-CoA + NADH + H(+) [RHEA:31195]
  (3S)-hydroxyhexadecanoyl-CoA + NAD(+) <=> 3-oxohexadecanoyl-CoA + NADH + H(+) [RHEA:31159]
  17beta-hydroxy-5alpha-androstan-3-one + NAD(+) => 5alpha-androstan-3,17-dione + NADH + H(+) [RHEA:41992]
  5alpha-pregnan-20beta-ol-3-one + NAD(+) => 5alpha-pregnane-3,20-dione + NADH + H(+) [RHEA:42008]
  3alpha-hydroxy-5alpha-pregnan-20-one + NAD(+) => 5alpha-pregnane-3,20-dione + NADH + H(+) [RHEA:41980]
  cortisone + NAD(+) => 17alpha-hydroxypregn-4-en-3,11,20-trione-21-al + NADH + H(+) [RHEA:42016]
  11-dehydrocorticosterone + NAD(+) => pregn-4-ene-3,11,20,21-tetraone + NADH + H(+) [RHEA:42020]
  cortisol + NAD(+) => 11beta,17alpha-dihydroxypregn-4-ene-3,20,21-trione + NADH + H(+) [RHEA:42012]
  chenodeoxycholate + NAD(+) => 7-oxolithocholate + NADH + H(+) [RHEA:42036]
  ursodeoxycholate + NAD(+) => 7-oxolithocholate + NADH + H(+) [RHEA:42028]
  3beta,7beta-dihydroxy-5beta-cholan-24-oate + NAD(+) => 3beta-hydroxy-7-oxo-5beta-cholan-24-oate + NADH + H(+) [RHEA:42024]
  Location: Mitochondrion. Mitochondrion matrix, mitochondrion nucleoid
  Function: Mitochondrial dehydrogenase involved in pathways of fatty acid, branched-chain amino acid and steroid metabolism (By similarity). Acts as (S)-3-hydroxyacyl-CoA dehydrogenase in mitochondrial fatty acid beta-oxidation, a major degradation pathway of fatty acids. Catalyzes the third step in the beta-oxidation cycle, namely the reversible conversion of (S)-3-hydroxyacyl-CoA to 3-ketoacyl-CoA. Preferentially accepts straight medium- and short-chain acyl-CoA substrates with highest efficiency for (3S)-hydroxybutanoyl-CoA (By similarity). Acts as 3-hydroxy-2-methylbutyryl-CoA dehydrogenase in branched-chain amino acid catabolic pathway. Catalyzes the oxidation of 3-hydroxy-2-methylbutanoyl-CoA into 2-methyl-3-oxobutanoyl-CoA, a step in isoleucine degradation pathway (By similarity). Has hydroxysteroid dehydrogenase activity toward steroid hormones and bile acids. Catalyzes the oxidation of 3alpha-, 17beta-, 20beta- and 21-hydroxysteroids and 7alpha- and 7beta-hydroxy bile acids. Oxidizes allopregnanolone/brexanolone at the 3alpha-hydroxyl group, which is known to be critical for the activation of gamma-aminobutyric acid receptors (GABAARs) chloride channel. Has phospholipase C-like activity toward cardiolipin and its oxidized species (By similarity). Likely oxidizes the 2'-hydroxyl in the head group of cardiolipin to form a ketone intermediate that undergoes nucleophilic attack by water and fragments into diacylglycerol, dihydroxyacetone and orthophosphate. Has higher affinity for cardiolipin with oxidized fatty acids and may degrade these species during the oxidative stress response to protect cells from apoptosis (By similarity). By interacting with intracellular amyloid-beta, it may contribute to the neuronal dysfunction associated with Alzheimer disease (AD) (By similarity). Essential for structural and functional integrity of mitochondria (PubMed:20077426).
  Function: In addition to mitochondrial dehydrogenase activity, moonlights as a component of mitochondrial ribonuclease P, a complex that cleaves tRNA molecules in their 5'-ends. Together with TRMT10C/MRPP1, forms a subcomplex of the mitochondrial ribonuclease P, named MRPP1-MRPP2 subcomplex, which displays functions that are independent of the ribonuclease P activity. The MRPP1-MRPP2 subcomplex catalyzes the formation of N(1)-methylguanine and N(1)-methyladenine at position 9 (m1G9 and m1A9, respectively) in tRNAs; HSD17B10/MRPP2 acting as a non-catalytic subunit. The MRPP1-MRPP2 subcomplex also acts as a tRNA maturation platform: following 5'-end cleavage by the mitochondrial ribonuclease P complex, the MRPP1-MRPP2 subcomplex enhances the efficiency of 3'-processing catalyzed by ELAC2, retains the tRNA product after ELAC2 processing and presents the nascent tRNA to the mitochondrial CCA tRNA nucleotidyltransferase TRNT1 enzyme. Associates with mitochondrial DNA complexes at the nucleoids to initiate RNA processing and ribosome assembly.
  Evidence for the pathway: by similarity

Pathway: L-isoleucine degradation (amino-acid degradation) in Mus musculus (Mouse).
